Relations of Homo sapiens RRM2 in Comparative Toxicogenomics Database, through Pathway Commons
This database curates links between chemicals and genes. Its gene-to-gene pairs are inferred by rule, often only because both genes are linked to the same chemical, so the cited papers may not show a direct effect.

RRM2 changes the state of CHEK1 [PMID 21875941]; H2AX [PMID 21875941].
RRM2 controls consumption of Lasiocarpine [PMID 21875941]; aflatoxin B1 [PMID 21875941].
RRM2 controls expression of H2AX [PMID 26921499].
RRM2 has its expression controlled by ATR [PMID 26921499]; CHEK1 [PMID 26921499]; E2F1 [PMID 7623816, 15014447, 23954429]; E2F3 [PMID 15014447, 26921499]; FGF2 [PMID 37664457]; FOSL1; IFI16; JUNB; NFYA; NFYB [PMID 26921499]; NFYC; PIK3CA [PMID 20453058]; PURA; RUVBL1; TP53 [PMID 32905825]; YY1.
RRM2 has its state changed by NFYB [PMID 26921499].
RRM2 is affected by (-)-demecolcine [PMID 23649840]; 1,1,1-Trichloro-2-(o-chlorophenyl)-2-(p-chlorophenyl)ethane [PMID 18204070]; 17beta-estradiol [PMID 16474171, 17404688, 18310284, 19167446, 20106945, 29458080 and 1 more]; 2,2',4,4'-Tetrabromodiphenyl ether [PMID 19095052]; 2,3,7,8-tetrachlorodibenzodioxine [PMID 15667827, 16714409, 19465110, 19770486, 20106945, 21570461 and 6 more]; 2-palmitoylglycerol [PMID 37199045]; 5-azacytidine [PMID 18720364]; 5-fluorouracil [PMID 15205334, 16557594, 16584549, 16709241, 17039268]; 8-Br-cAMP [PMID 22079614]; Arsenic Trioxide [PMID 25419056, 26705709]; Copper [PMID 20971185, 30911355]; Dasatinib [PMID 20579391]; Delta(9)-tetrahydrocannabinol [PMID 18454173]; Enterolactone [PMID 19167446]; FR900359 [PMID 37730182]; MeIQx [PMID 20816883]; N(alpha)-methyl-L-tryptophan [PMID 31054353]; N-Nitrosopyrrolidine [PMID 32234424]; N-methyl-4-phenylpyridinium [PMID 17475336, 24810058]; N-methyl-N'-nitro-N-nitrosoguanidine [PMID 26921499]; PP2 [PMID 15073106]; Resveratrol [PMID 15767336, 19167446]; Tungsten carbide [PMID 23052192]; Vincristine [PMID 23649840]; acrylamide [PMID 32763439].
RRM2 is affected by aflatoxin B1 [PMID 20106945]; all-trans-retinoic acid [PMID 15498508, 33167477]; antimycin A [PMID 33512557]; aristolochic acid A [PMID 33212167]; azathioprine [PMID 22623647]; benzo[a]pyrene [PMID 17942131, 19770486, 20064835, 20106945, 21802500, 22316170 and 1 more]; benzo[a]pyrene diol epoxide I [PMID 20382639]; bicalutamide [PMID 15638997]; biphenyl-4-amine [PMID 32905825]; bis(2-chloroethyl) sulfide [PMID 25102026]; bisphenol A [PMID 16474171, 25181051, 29275510, 30248606, 30816183, 30903817 and 6 more]; butanal [PMID 26079696]; cadmium atom [PMID 21120746]; cadmium dichloride [PMID 17961207, 25993096, 26314618]; calcitriol [PMID 21592394]; cannabidiol [PMID 36519830]; carbamazepine [PMID 25979313]; celastrol [PMID 17010675]; chelator [PMID 30911355]; cisplatin [PMID 27594783, 33545341]; cobalt atom [PMID 23052192]; cobalt dichloride [PMID 19320972, 19376846]; copper(II) oxide [PMID 22077320]; coumarin [PMID 35688186]; coumestrol [PMID 19167446].
RRM2 is affected by crocidolite asbestos [PMID 29523930]; cyclosporin A [PMID 17942131, 19159671, 19770486, 20106945, 21632981, 25064622 and 2 more]; cytarabine [PMID 19194470]; diallyl trisulfide [PMID 34995734]; dibutyl phthalate [PMID 36828243]; diethyl maleate [PMID 21161181, 33545341]; diethylstilbestrol [PMID 36621641]; dioxygen [PMID 26516004]; doxorubicin [PMID 15205334, 29803840, 30031762]; ethanol [PMID 23378141]; folic acid [PMID 24657277]; fulvestrant [PMID 31601247]; gedunin [PMID 17010675]; gemcitabine [PMID 25189999]; genistein [PMID 16474171, 20884965, 22228119, 29458080]; gold molecular entity [PMID 34973136]; hydrazone [PMID 28716444]; iron dichloride [PMID 35984750]; ivermectin [PMID 32959892]; ketoconazole [PMID 36621641]; leflunomide [PMID 24136188, 28988120]; lipopolysaccharide [PMID 28070326]; lucanthone [PMID 21148553]; lycopene [PMID 16886892]; methamphetamine [PMID 25290377, 28341135].
RRM2 is affected by methotrexate [PMID 24657277]; methyl methanesulfonate [PMID 23649840]; nickel atom [PMID 25583101]; niclosamide [PMID 28284560]; palbociclib [PMID 22869556]; paracetamol [PMID 17942131, 29067470]; perfluorononanoic acid [PMID 32588087]; perfluorooctanoic acid [PMID 23978341, 36326898]; phenobarbital [PMID 19159669]; phytoestrogen [PMID 18310284]; picoxystrobin [PMID 33512557]; pinosylvin [PMID 23333577]; piroxicam [PMID 21858171]; polychlorobiphenyl [PMID 16474171]; polycyclic arene [PMID 22579512]; potassium dichromate [PMID 23718831]; progesterone [PMID 17404688, 18070364, 21795739, 22403396, 23012394, 23018184]; propanal [PMID 26079696]; quercetin [PMID 21632981]; ribonucleotide; silicon dioxide [PMID 23806026, 25351596, 25895662]; sodium arsenite [PMID 20371982, 28595984, 29301061, 30528433, 32844245, 34032870 and 1 more]; sulindac sulfide [PMID 12734198]; sunitinib [PMID 31533062]; tamibarotene [PMID 15498508].
RRM2 is affected by tebufenpyrad [PMID 33512557]; testosterone [PMID 21592394]; thalidomide [PMID 18720364]; thapsigargin [PMID 22378314]; triclosan [PMID 30510588]; troglitazone [PMID 19140230]; tunicamycin [PMID 22378314]; valproic acid [PMID 19101580, 21427059, 25064622, 25979313, 29154799]; zoledronic acid [PMID 24714768].
RRM2 is in a complex with E2F1; E2F3; FOSL1; GTF2I; IFI16; JUNB; NFYA; NFYB; NFYC; PURA; RUVBL1; YY1.